ZDB-PUB-200301-3 enabled by caspb Drer
GO-CAM causal activity model. Organism: Danio rerio.
Gene products: caspb, gsdmeb

Activities in causal order:
1. aspartic-type peptidase activity, enabled by caspb [direct assay: PMID 32111733]
   input: gsdmeb [PMID 32111733]
   directly positively regulates (+) step 2 (gsdmeb activity) [direct assay: PMID 32111733]
   is causally upstream of or within, positive effect (+) step 4 (pyroptotic inflammatory response) [mutant phenotype: PMID 32111733]
2. activity of gsdmeb [mutant phenotype: PMID 32111733]
   is causally upstream of or within, positive effect (+) step 3 (pyroptotic inflammatory response) [mutant phenotype: PMID 32111733]
3. pyroptotic inflammatory response
   occurs in: renal tubule [PMID 32111733]
   part of: response to bacterium [PMID 32111733]
4. pyroptotic inflammatory response
   occurs in: renal tubule [PMID 32111733]
   part of: response to bacterium [PMID 32111733]